RASA2: pathway-derived functional interactions
Reactome functional interaction network. Organism: Homo sapiens.

- RASA2 is functionally linked, without direction, to [same complex, shared input] HRAS, KRAS, NRAS.